Pathway figure: TL1A signaling pathway
Paper: The Therapeutic Potential of Targeting TL1A in a Spectrum of Inflammatory Disorders. Konstantina Kitsou, et al. J Inflamm Res. 2026;19(NA). PMC13005205, F1
Automatic matches of the figure's words to Homo sapiens gene names (unchecked): FADD, RIPK3, TRADD, TRAF2, RIPK1

Caption: TL1A signaling pathway. Tumor Necrosis Factor (TNF)-like cytokine 1A (TL1A, TNFSF15) is primarily found as a type II transmembrane protein (tTL1A) that forms homotrimers, while proteolytic cleavage by TNF-α-converting enzyme (TACE) leads to the production of soluble TL1A (sTL1A). Death-domain receptor 3 (DR3, TNFRSF25) is the main receptor to mediate TL1A effect, and Decoy Receptor 3 (DcR3, TNFSF6B) antagonizes DR3 and exerts a decoy function. Besides its transmembrane form, DR3 is also found in soluble form following alternative splicing. After TL1A/DR3 binding, TNF receptor 1-associated protein (TRADD) is recruited, and binds to DR3 through a DD: DD interaction. Depending on the activated pathways, their binding mediates either pro-inflammatory or pro-apoptotic effects. The proinflammatory pathway includes the recruitment of the TNF receptor associated factor 2 (TRAF2) and receptor-interacting serine/threonine-protein kinase 1 (RIPK1). After polyubiquitination of RIPK1 mitogen activated protein kinases (MAPKs), phosphoinositide 3-kinase (PI3K) and the Nuclear Factor kappa-light-chain-enhancer of activated B cells (NF-κB) transcription factor are recruited leading to the upregulation of pro-inflammatory genes. Alternatively, TRADD binds to the Fas-associated death domain (FADD) and the RIPK3, which leads to the activation of the caspase-8-containing death-inducing signaling complex (DISC) and the subsequent caspase-mediated pathway, leading to apoptosis. Created in BioRender. Kitsou, (K) (2026) https://BioRender.com/xjdw5gq
